PTPN3
Organism: Homo sapiens

Complexes listed under this subunit:
PTPN3, ADAM17 [PDB; PDB:8cqy]
PTPN3 x2 [PDB; PDB:4ri5, PDB:4qun, PDB:4ri4]